One subsystem of iECH74115_1262, a genome-scale metabolic model of Escherichia coli O157:H7 str. EC4115: 14 reactions and 13 genes.

1. S-adenosylhomocysteine nucleosidase, EC 3.2.2.9
   S-Adenosyl-L-homocysteine + H2O => Adenine + S-Ribosyl-L-homocysteine  (cytosol)
   Genes: mtnN [ECH74115_0169]

2. S-ribosylhomocysteine cleavage enzyme, EC 4.4.1.21
   S-Ribosyl-L-homocysteine => 4,5-dihydroxy-2,3-pentanedione + L-Homocysteine  (cytosol)
   Genes: luxS [ECH74115_3932]

3. 4,5-dihydroxy-2,3-pentanedione cyclization (spontaneous)
   4,5-dihydroxy-2,3-pentanedione => (2R,4S)-2-methyl-2,4-dihydroxydihydrofuran-3-one  (cytosol)
   Genes: none (spontaneous)

4. (2R,4S)-2-methyl-2,3,3,4-tetrahydroxytetrahydrofuran synthesis (spontaneous)
   H2O + (2R,4S)-2-methyl-2,4-dihydroxydihydrofuran-3-one => (2R,4S)-2-methyl-2,3,3,4-tetrahydroxytetrahydrofuran  (cytosol)
   Genes: none (spontaneous)

5. 4,5-dihydroxy-2,3-pentanedione cyclization (spontaneous)
   4,5-dihydroxy-2,3-pentanedione => H2O + 4-hydroxy-5-methyl-3(2H)-furanone  (cytosol)
   Genes: none (spontaneous)

6. Methionine synthase, EC 2.1.1.13
   5-Methyltetrahydrofolate + L-Homocysteine => H+ + L-Methionine + 5,6,7,8-Tetrahydrofolate  (cytosol)
   Genes: metH [ECH74115_5489] or metE [ECH74115_5270]

7. Methionine oxidation 2 (spontaneous)
   Hydrogen peroxide + L-Methionine => H2O + L-methionine-R-sulfoxide  (cytosol)
   Genes: none (spontaneous)

8. L-methionine-R-sulfoxide reductase, EC 1.8.4.14
   L-methionine-R-sulfoxide + Reduced thioredoxin => H2O + L-Methionine + Oxidized thioredoxin  (cytosol)
   Genes: (msrB [ECH74115_2502] and ECH74115_3819) or (msrB [ECH74115_2502] and trx [ECH74115_5214])

9. Methionine adenosyltransferase, EC 2.5.1.6
   ATP + H2O + L-Methionine => S-Adenosyl-L-methionine + Phosphate + Diphosphate  (cytosol)
   Genes: metK [ECH74115_4244]

10. Methionine oxidation (spontaneous)
   Hydrogen peroxide + L-Methionine => H2O + L-Methionine Sulfoxide  (cytosol)
   Genes: none (spontaneous)

11. L-methionine-S-oxide reductase, EC 1.8.4.14, 1.8.4.13
   L-Methionine Sulfoxide + Reduced thioredoxin => H2O + L-Methionine + Oxidized thioredoxin  (cytosol)
   Genes: (msrA [ECH74115_5736] and ECH74115_3819) or (msrA [ECH74115_5736] and trx [ECH74115_5214])

12. Homoserine O-succinyltransferase, EC 2.3.1.46
   L-Homoserine + Succinyl-CoA => CoA + O-Succinyl-L-homoserine  (cytosol)
   Genes: metA [ECH74115_5483]

13. O-succinylhomoserine lyase (L-cysteine), EC 2.5.1.48
   L-Cysteine + O-Succinyl-L-homoserine => L-Cystathionine + H+ + Succinate  (cytosol)
   Genes: metB [ECH74115_5399]

14. Cystathionine b-lyase, EC 4.4.1.8
   L-Cystathionine + H2O => L-Homocysteine + Ammonium + Pyruvate  (cytosol)
   Genes: malY [ECH74115_2334] or metC [ECH74115_4318]

Genes: mtnN, malY, metC, metA, metH, metE, msrA, ECH74115_3819, trx, msrB, metK, luxS, metB

Subsystem: Methionine Metabolism